LT biosynthesis is part of metabolism of the omega 6 polyunsaturated arachidonic acid (AA), which is cleaved from plasmamembranes by phospholipase A2 (PLA2)
Microglia depletion diminishes key elements of the leukotriene pathway in the brain of Alzheimer’s Disease mice. J. Michael, et al. Acta Neuropathol Commun. 2020;8:129. PMC7414992, F1

LT biosynthesis is part of metabolism of the omega 6 polyunsaturated arachidonic acid (AA), which is cleaved from plasmamembranes by phospholipase A2 (PLA2). AA is a substrate for several lipoxygenases. For the production of LTs it is first converted into 5-hydroxy-peroxy-eicosatetraenoic acid (5-HPETE) and afterwards into LTA4, both steps mediated by a complex of the enzyme 5-lipoxygenase (5-Lox) and 5-lipoxygenase activating protein (FLAP) []. From LTA4 arise either Leukotriene B4 (LTB4) formed by epoxide hydrolase or Leukotriene C4 (LTC4) formed by LTC4 synthase, which can be further metabolized to LTD4 and LTE4 []. LTC4, LTD4 and LTE4 are summarized under the term cysteinyl-leukotrienes (CysLTs). CysLTs display different affinities towards the receptors cysteinyl-leukotriene receptor 1 and 2 (CysLT1R []), CysLT2R []) and G-protein coupled receptor 17 (GPR17 [, ]). The enzyme 5-Lox is also involved in some steps of biosynthesis of specialized pro-resolving mediators from omega 3 poly-unsaturated fatty acids (DHA – docosahexaenoic acid; EPA – eicosapentaenoic acid)

Possible Homo sapiens genes, matched automatically to the figure's text: MT-CO1, LTA, LTB, GPR17
